Gnpda1 (MGI:MGI:1347054)
Organism: Mus musculus
Type: Gene Ontology causal activity model

Annotated activities:
- Gnpda1 has glucosamine-6-phosphate deaminase activity [sequence similarity: PMID 10481053]
- Gnpda1 acts causally upstream of or within fructose biosynthetic process [sequence orthology: PMID 12965206]
- Gnpda1 acts causally upstream of or within fructose 6-phosphate metabolic process [sequence orthology: PMID 12965206]
- Gnpda1 acts causally upstream of or within acrosome reaction [author statement supported by traceable reference: PMID 10481053]
- Gnpda1 acts causally upstream of or within D-glucosamine metabolic process [sequence orthology: PMID 12965206]